Ortholog: 4-amino-4-deoxychorismate lyase
KEGG ortholog K18482
Symbol: ADCL
EC: 4.1.3.38

Reactions catalysed:
4-Amino-4-deoxychorismate <=> 4-Aminobenzoate + Pyruvate (R05553)

Pathways:
Folate biosynthesis (map00790)
Biosynthesis of cofactors (map01240)

Functional classification:
Enzymes > 4. Lyases > 4.1  Carbon-carbon lyases > 4.1.3  Oxo-acid-lyases > 4.1.3.38  aminodeoxychorismate lyase

Genes in model organisms:
Arabidopsis thaliana (thale cress): ADCL
Oryza sativa japonica (Japanese rice): 4326358, 4328992, 4338203

Cross-references:
GO: 0008696

References:
Basset GJ et al. Folate synthesis in plants: the last step of the p-aminobenzoate branch is catalyzed by a plastidial aminodeoxychorismate lyase. Plant J 40:453-61 (2004) doi:10.1111/j.1365-313X.2004.02231.x
